EC 3.2.1.8: endo-1,4-beta-xylanase (BRENDA) (part 16 of 24)
Reaction: (Xylbeta(1-4))n + H2O = (Xylbeta(1-4))n-m + (Xylbeta(1-4))m

Freire, F.; Verma, A.; Bule, P.; Alves, V.; Fontes, C.; Goyal, A.; Najmudin, S. Conservation in the mechanism of glucuronoxylan hydrolysis revealed by the structure of glucuronoxylan xylanohydrolase (CtXyn30A) from Clostridium thermocellum (2016), Acta Crystallogr. Sect. D, 72, 1162-1173.
Organisms: Acetivibrio thermocellus, Acetivibrio thermocellus DSM 1237
Protein: Cthe_3012 (A3DJS9) [Acetivibrio thermocellus, Acetivibrio thermocellus DSM 1237]
Substrates and products: acts predominantly on polysaccharides with xylan as the main chain and substituted with varying amounts of glucuronic acids, such as in beechwood xylan, birchwood xylan and 4-O-methylglucuronoxylan [Acetivibrio thermocellus, Acetivibrio thermocellus DSM 1237]
Localisation: cellulosome [Acetivibrio thermocellus]
Variants: E225A (mutation in catalytic residue, crystallization data) [Acetivibrio thermocellus]
Subunits: x * 45000, calcuated [Acetivibrio thermocellus]
Molecular weight: 45000 Da [Acetivibrio thermocellus]
pH optimum: 6 [Acetivibrio thermocellus]
Temperature optimum: 75 °C [Acetivibrio thermocellus]
Temperature range: 40-70 °C (more than 95% of maximum activity) [Acetivibrio thermocellus]
Crystal structure: structure of a truncated derivative of comprising exclusively the enzyme catalytic module. The enzyme displays a (beta/alpha)8 TIM-barrel core with a side-associated beta-sheet domain. In mutant E225A, solved in the presence of xylotetraose, xylotetraose-cleavage oligosaccharides partially occupy subsites -3 to +2. The sugar ring at the +1 subsite is held in place by hydrophobic stacking interactions between Tyr139 and Tyr200 and hydrogen bonds to the OH group of Tyr227. The xylopyranosyl ring at the -1 subsite appears in the alpha-anomeric configuration [Acetivibrio thermocellus]
Names used: Cthe_3012 [Acetivibrio thermocellus]; Xyn30A [Acetivibrio thermocellus]

Oh, H.W.; Heo, S.Y.; Kim, D.Y.; Park, D.S.; Bae, K.S.; Park, H.Y. Biochemical characterization and sequence analysis of a xylanase produced by an exo-symbiotic bacterium of Gryllotalpa orientalis, Cellulosimicrobium sp. HY-12 (2008), Antonie Van Leeuwenhoek, 93, 437-42.
Organisms: Cellulosimicrobium sp., Cellulosimicrobium sp. HY-12
Protein: B2BZ80 [Cellulosimicrobium sp., Cellulosimicrobium sp. HY-12]
Substrates and products: 4-nitrophenyl beta-D-cellobioside + H2O -> 4-nitrophenol + beta-D-cellobiose [Cellulosimicrobium sp., Cellulosimicrobium sp. HY-12]; 4-nitrophenyl beta-D-xylopyranoside + H2O -> 4-nitrophenol + beta-D-xylopyranose [Cellulosimicrobium sp., Cellulosimicrobium sp. HY-12]; beechwood xylan + H2O -> xylo-oligosaccharides + ? [Cellulosimicrobium sp., Cellulosimicrobium sp. HY-12]; birchwood xylan + H2O -> xylo-oligosaccharides + ? [Cellulosimicrobium sp., Cellulosimicrobium sp. HY-12]; no substrates: carboxymethyl cellulose or xylobiose [Cellulosimicrobium sp., Cellulosimicrobium sp. HY-12]; oat spelt xylan + H2O -> xylo-oligosaccharides + ? [Cellulosimicrobium sp.]
Metals and ions: Mn2+ (10 mM, 30% increase in activity) [Cellulosimicrobium sp.]
Inhibitors (-): Ca2+ (10 mM, more than 80% inhibition) [Cellulosimicrobium sp.]; Co2+ (10 mM, more than 80% inhibition) [Cellulosimicrobium sp.]; Cu2+ (10 mM, more than 80% inhibition) [Cellulosimicrobium sp.]; Fe2+ (10 mM, more than 80% inhibition) [Cellulosimicrobium sp.]; not inhibitory: Mg2+, Mn2+ [Cellulosimicrobium sp.]
Specific activity: 0.2 µmol/min/mg (substrate 4-nitrophenyl beta-D-xylopyranoside, pH 6.0, 50°C) [Cellulosimicrobium sp.]; 2.1 µmol/min/mg (substrate 4-nitrophenyl beta-D-cellobioside, pH 6.0, 50°C) [Cellulosimicrobium sp.]; 14.9 µmol/min/mg (substrate oat spelt xylan, pH 6.0, 50°C) [Cellulosimicrobium sp.]; 19.2 µmol/min/mg (substrate birchwood xylan, pH 6.0, 50°C) [Cellulosimicrobium sp.]; 21.2 µmol/min/mg (substrate beechwood xylan, pH 6.0, 50°C) [Cellulosimicrobium sp.]
Subunits: x * 39000, SDS-PAGE, x * 42925, calculated [Cellulosimicrobium sp.]
Molecular weight: 39000 Da [Cellulosimicrobium sp.]
pH optimum: 6 [Cellulosimicrobium sp.]
pH range: 4.5-7 (more than 80% of maximum activity) [Cellulosimicrobium sp.]
Temperature optimum: 60 °C [Cellulosimicrobium sp.]
Thermal stability: 50 °C (stable below for at least 1 h) [Cellulosimicrobium sp.]
Names used: XYLA [Cellulosimicrobium sp.]

Yuan, L.; Scanlon, M.; Eskin, N.; Thiyam-Hollander, U.; Aachary, A. Effect of pretreatments and endo-1,4-?-xylanase hydrolysis of canola meal and mustard bran for production of oligosaccharides. (2015), Appl. Biochem. Biotechnol., 175, 194-208.
Organisms: Trichoderma longibrachiatum
Protein: F8W669
Substrates and products: canola meal + H2O -> xylo-glucuronic acid + xylobiose (product: main products); pretreatment of substrates canola meal and mustard bran significantly increases the relative content of pentose sugars; mustard bran + H2O -> xylo-glucuronic acid + xylobiose (product: main products)
Application: degradation (pretreatments with alkali or acid significantly increase the relative release of pentose sugars, especially in alkali-pretreated canola meal (about 44%) and mustard bran (about 72%). The amounts of pentosan (g/100 g) in acid- and alkali-pretreated canola meal are 7.50 and 8.21 and in corresponding mustard bran are 8.67 and 10.39, respectively. These pretreated substrates produced a pentose content (g/100 g) of 2.10 in 18 h and 2.95 in 24 h, respectively, during hydrolysis. The main oligosaccharides in the hydrolyzates of alkali-pretreated substrates are xylo-glucuronic acid and xylobiose)

Zhou, J.; Shen, J.; Zhang, R.; Tang, X.; Li, J.; Xu, B.; Ding, J.; Gao, Y.; Xu, D.; Huang, Z. Molecular and biochemical characterization of a novel multidomain xylanase from Arthrobacter sp. GN16 isolated from the feces of Grus nigricollis (2015), Appl. Biochem. Biotechnol., 175, 573-588.
Organisms: Arthrobacter sp., Arthrobacter sp. GN16
Protein: A0A0F6MV31 (isolated from the feces of Grus nigricollis) [Arthrobacter sp., Arthrobacter sp. GN16]
Substrates and products: beechwood xylan + H2O -> xylose + xylo-oligosaccharides [Arthrobacter sp., Arthrobacter sp. GN16]; birchwood xylan + H2O -> xylose + xylo-oligosaccharides [Arthrobacter sp., Arthrobacter sp. GN16]; oat speltxylan + H2O -> xylose + xylo-oligosaccharides [Arthrobacter sp., Arthrobacter sp. GN16]
KM: for beechwood xylan (truncated variant XynAGN16L, Km value 1.8 mg/ml, truncated variant 1.0 mg/ml, respcetively, pH 6.5, 37°C) [Arthrobacter sp.]; for birchwood xylan (truncated variant XynAGN16L, Km value 2.6 mg/ml, truncated variant 1.2 mg/ml, respcetively, pH 6.5, 37°C) [Arthrobacter sp.]
Specific activity: 819 µmol/min/mg (truncated variant XynAGN16Lpd, substrate oat spelt xylan, pH 6.5, 37°C) [Arthrobacter sp.]; 1081 µmol/min/mg (truncated variant XynAGN16L, substrate birchwood xylan, pH 6.5, 37°C) [Arthrobacter sp.]; 1177 µmol/min/mg (truncated variant XynAGN16Lpd, substrate birchwood xylan, pH 6.5, 37°C) [Arthrobacter sp.]; 1234 µmol/min/mg (truncated variant XynAGN16L, substrate beechwood xylan, pH 6.5, 37°C) [Arthrobacter sp.]; 1242 µmol/min/mg (truncated variant XynAGN16L, substrate oat spelt xylan, pH 6.5, 37°C) [Arthrobacter sp.]; 1266 µmol/min/mg (truncated variant XynAGN16Lpd, substrate beechwood xylan, pH 6.5, 37°C) [Arthrobacter sp.]
Post-translational modification: proteolytic modification (sequence contains a putative N-gnal peptide of 25 amino acids) [Arthrobacter sp.]
Variants: truncated derivatives XynAGN16L (truncation of GH 10 domain at N-terminus) and XynAGN16Lpd (truncation of GH 10 domain at N-terminus and polysaccharide deacetylases domain) show similar features, including catalytic activities at 0°C, thermolabilities at temperatures of more than 50°C, and similar substrate specificity. However, the polysaccharide deacetylases domain improves the affinity and catalytic efficiency towards xylans [Arthrobacter sp.]
Subunits: x * 131500, calculated, x * 130000, SDS-PAGE [Arthrobacter sp.]
Molecular weight: 130000 Da [Arthrobacter sp.]; 131500 Da [Arthrobacter sp.]
pH optimum: 6.5 [Arthrobacter sp.]
pH range: 5.5 (29% of maximum activity) [Arthrobacter sp.]
Temperature optimum: 45 °C [Arthrobacter sp.]
Cloning: expression in Escherichia coli [Arthrobacter sp.]
Names used: XynA [Arthrobacter sp.]

Wang, Q.; Luo, Y.; He, B.; Jiang, L.S.; Liu, J.X.; Wang, J.K. Characterization of a novel xylanase gene from rumen content of Hu sheep (2015), Appl. Biochem. Biotechnol., 177, 1424-1436.
Organisms: uncultured bacterium
Protein: isolated from the rumen contents of Hu sheep
Substrates and products: birchwood xylan + H2O -> xylobiose + xylose + ? (product: xylobiose, 74% of products, plus 21% xylose)
Metals and ions: Mn2+ (10 mM, 117% of initial activtiy)
Inhibitors (-): Ag+ (10 mM, 16% residual activity); EDTA (10 mM, 72% residual activity); SDS (1%, no residual activity)
KM: for birchwood xylan (Km value 4.39 mg/ml, pH 6.0, 50°C)
kcat: 125.9 s-1 for birchwood xylan (pH 6.0, 50°C)
Specific activity: 664.7 µmol/min/mg (pH 6.0, 50°C)
Subunits: x * 71300, calculated, x * 80000, SDS-PAGE
Molecular weight: 71300 Da; 80000 Da
pH optimum: 6
Temperature optimum: 50 °C
pI: 5 (calculated)
Cloning: expression in Escherichia coli
Names used: Xyn-Lxy

Enkhbaatar, B.; Lee, C.R.; Hong, Y.S.; Hong, S.K. Molecular characterization of xylobiose- and xylopentaose-producing beta-1,4-endoxylanase SCO5931 from Streptomyces coelicolor A3(2) (2016), Appl. Biochem. Biotechnol., 180, 349-360.
Organisms: Streptomyces coelicolor, Streptomyces coelicolor A3(2)
Protein: xlnA (Q8CJQ1) [Streptomyces coelicolor, Streptomyces coelicolor A3(2)]
Substrates and products: beechwood xylan + H2O -> xylobiose + xylopentaose + ? (product: main products) [Streptomyces coelicolor, Streptomyces coelicolor A3(2)]; no substrates: carboxymethyl cellulose, Avicel, galactan, barley beta-glucan, and xyloglucan [Streptomyces coelicolor, Streptomyces coelicolor A3(2)]
Inhibitors (-): Mn2+ (4 mM, 87% inhibition) [Streptomyces coelicolor]; not inhibitory: EDTA, Ca2+, Na+, Ni2+, and Mg2+ [Streptomyces coelicolor]
KM: for beechwood xylan (Km value 0.24 mg/ml, pH 6.0, 50°C) [Streptomyces coelicolor]
Specific activity: 28940 µmol/min/mg (pH 6.0, 50°C) [Streptomyces coelicolor]
Subunits: x * 45000, SDS-PAGE, x * 47000, calculated [Streptomyces coelicolor]
Molecular weight: 45000 Da [Streptomyces coelicolor]; 47000 Da [Streptomyces coelicolor]
pH optimum: 6 [Streptomyces coelicolor]
pH range: 4 (40% of maximum activity) [Streptomyces coelicolor]
Temperature optimum: 60 °C [Streptomyces coelicolor]
Temperature range: 50 °C (98% of maximum activity) [Streptomyces coelicolor]
Thermal stability: 50 °C (1 h, 90% residual activity) [Streptomyces coelicolor]; 60 °C (1 h, 16% residual activity) [Streptomyces coelicolor]
Cloning: expression in Streptomyces lividans TK24 [Streptomyces coelicolor]
Names used: SCO5931 [Streptomyces coelicolor]

van den Brink, J.; van Muiswinkel, G.C.; Theelen, B.; Hinz, S.W.; de Vries, R.P. Efficient plant biomass degradation by thermophilic fungus Myceliophthora heterothallica (2013), Appl. Environ. Microbiol., 79, 1316-1324.
Organisms: Aspergillus niger, Thermothelomyces heterothallicus, Thermothelomyces heterothallicus CBS 202.75, Thermothelomyces heterothallicus CBS 663.74, Thermothelomyces thermophilus, Thermothelomyces thermophilus ATCC 424674, Trichoderma reesei
Substrates and products: xylan + H2O -> ? (beechwood xylan) [Aspergillus niger, Trichoderma reesei, Thermothelomyces heterothallicus, Thermothelomyces thermophilus, Thermothelomyces thermophilus ATCC 424674, Thermothelomyces heterothallicus CBS 202.75, Thermothelomyces heterothallicus CBS 663.74]
Specific activity: 0.2 µmol/min/mg (substrate: xylan, pH 5.0, 50°C) [Thermothelomyces thermophilus]; 0.4 µmol/min/mg (substrate: xylan, pH 5.0, 50°C) [Thermothelomyces heterothallicus]; 0.5 µmol/min/mg (substrate: xylan, pH 5.0, 50°C) [Thermothelomyces heterothallicus]; 1.2 µmol/min/mg (substrate: xylan, pH 5.0, 70°C) [Trichoderma reesei]; 1.4 µmol/min/mg (substrate: xylan, pH 5.0, 50°C) [Trichoderma reesei]; 1.9 µmol/min/mg (substrate: xylan, pH 5.0, 70°C) [Thermothelomyces heterothallicus]; 3.5 µmol/min/mg (substrate: xylan, pH 5.0, 70°C) [Thermothelomyces heterothallicus]; 4 µmol/min/mg (substrate: xylan, pH 5.0, 70°C) [Thermothelomyces thermophilus]; 4.5 µmol/min/mg (substrate: xylan, pH 5.0, 70°C) [Aspergillus niger]; 5.5 µmol/min/mg (substrate: xylan, pH 5.0, 50°C) [Aspergillus niger]
pH optimum: 5 (assay at) [Aspergillus niger, Trichoderma reesei, Thermothelomyces heterothallicus, Thermothelomyces thermophilus]
Temperature range: 50-70 °C (activity at 50°C is about 10% compared to the activity at 70°C) [Thermothelomyces heterothallicus]; 50-70 °C (activity at 50°C is about 20% higher compared to activity at 70°C) [Aspergillus niger]; 50-70 °C (activity at 50°C is about 25% compared to the activity at 70°C) [Thermothelomyces heterothallicus]; 50-70 °C (activity at 50°C is about 5% compared to the activity at 70°C) [Thermothelomyces thermophilus]; 50-70 °C (activity at 50°C is slightly higher than activity at 70°C) [Trichoderma reesei]

Teeravivattanakit, T.; Baramee, S.; Phitsuwan, P.; Waeonukul, R.; Pason, P.; Tachaapaikoon, C.; Sakka, K.; Ratanakhanokchai, K. A Novel trifunctional xylanolytic enzyme Axy43A from Paenibacillus curdlanolyticus B-6 exhibiting endo-xylanase, beta-D-xylosidase, and arabinoxylan arabinofuranohydrolase activities (2016), Appl. Environ. Microbiol., 82, 6942-6951.
Organisms: Paenibacillus curdlanolyticus, Paenibacillus curdlanolyticus B-6
Substrates and products: 4-nitrophenyl beta-D-xylopyranose + H2O -> 4-nitrophenol + D-xylopyranose [Paenibacillus curdlanolyticus]; birchwood xylan + H2O -> xylo-oligosaccharides [Paenibacillus curdlanolyticus, Paenibacillus curdlanolyticus B-6]; enzyme exhibits endo-xylanase, beta-xylosidase, and arabinoxylan arabinofuranohydrolase, EC 3.2.1.55, activities. It prefers to hydrolyze long-chain xylooligosaccharides rather than xylobiose [Paenibacillus curdlanolyticus, Paenibacillus curdlanolyticus B-6]; oat spelt xylan + H2O -> xylo-oligosaccharides [Paenibacillus curdlanolyticus, Paenibacillus curdlanolyticus B-6]; xylobiose + H2O -> 2 D-xylose [Paenibacillus curdlanolyticus, Paenibacillus curdlanolyticus B-6]; xylohexaose + H2O -> ? [Paenibacillus curdlanolyticus, Paenibacillus curdlanolyticus B-6]
Specific activity: 0.65 µmol/min/mg (substrate 4-nitrophenyl beta-D-xylopyranose, pH 7.0, 50°C) [Paenibacillus curdlanolyticus]; 1.46 µmol/min/mg (substrate oat spelt xylan, pH 7.0, 50°C) [Paenibacillus curdlanolyticus]; 2.56 µmol/min/mg (substrate birchwood xylan, pH 7.0, 50°C) [Paenibacillus curdlanolyticus]
Subunits: x * 53400, calculated, x * 56000, SDS-PAGE [Paenibacillus curdlanolyticus]
Molecular weight: 53400 Da [Paenibacillus curdlanolyticus]; 56000 Da [Paenibacillus curdlanolyticus]
Cloning: expression in Escherichia coli [Paenibacillus curdlanolyticus]
Application: degradation (the combination of Axy43A and Paenibacillus curdlanolyticus B-6 endo-xylanase Xyn10C greatly improves the efficiency of xylose and arabinose production from the highly substituted rye arabinoxylan) [Paenibacillus curdlanolyticus]
Names used: Axy43A [Paenibacillus curdlanolyticus]

Anand, L.; Krishnamurthy, S.; Vithayathil, P.J. Purification and properties of xylanase from the thermophilic fungus, Humicola lanuginosa (Griffon and Maublanc) Bunce (1990), Arch. Biochem. Biophys., 276, 546-553.
Organisms: Thermomyces lanuginosus, Thermomyces lanuginosus Bunce
Protein: Indian isolate [Thermomyces lanuginosus, Thermomyces lanuginosus Bunce]
Substrates and products: xylan + H2O -> ? [Thermomyces lanuginosus, Thermomyces lanuginosus Bunce]
KM: for xylan (0.91 mg/ml) [Thermomyces lanuginosus]
Molecular weight: 29000 Da (gel filtration) [Thermomyces lanuginosus]
pH optimum: 6 [Thermomyces lanuginosus]
Temperature optimum: 65 °C [Thermomyces lanuginosus]
pH stability: 6-9 (stable) [Thermomyces lanuginosus]
Thermal stability: 60 °C (stable) [Thermomyces lanuginosus]
Storage: -20°C, 2 month, enzyme becomes inactivated when stored in the dry state [Thermomyces lanuginosus]

Jia, L.; Budinova, G.; Takasugi, Y.; Noda, S.; Tanaka, T.; Ichinose, H.; Goto, M.; Kamiya, N. Synergistic degradation of arabinoxylan by free and immobilized xylanases and arabinofuranosidase (2016), Biochem. Eng. J., 114, 268-275.
Organisms: Thermobifida fusca
Protein: Q47QL8
Substrates and products: wheat arabinoxylan + H2O -> ?
Cloning: expression in Escherichia coli
Application: degradation (hydrolysis of insoluble wheat arabinoxylan using different endoxylanases in combination with arabinofuranosidase Araf51A. The optimized combination is endoxylanases XynZ/Xyn11A/Araf51A with a loading ratio of 2:2:1, and the value of degree of synergy increases with the increase of Araf51A proportion in the enzyme mixture. Both free and enzymes immobilizedon commercial magnetic nanoparticles show a similar conversion to reducing sugars after hydrolysis for 48 h. After 10 cycles, approximately 20% of the initial enzymatic activity of both the individual or mixture of immobilized enzymes is retained, with 5.5fold increase in the production of sugars. A sustainable synergism between immobilized arabinofuranosidase and immobilized endoxylanases in the hydrolysis of arabinoxylan is observed)
Names used: Tfu_1213; Xyn11A

Tuohy, M. G.; Puls, J.; Claeyssens, M.; Vrsanska, M.; Coughlan, M.P. The xylan-degrading enzyme system of Talaromyces emersonii: novel enzymes with activity against aryl beta-D-xylosides and unsubstituted xylans (1993), Biochem. J., 290, 515-523.
Organisms: Rasamsonia emersonii
Substrates and products: 2-nitrophenyl xylopyranoside + H2O -> 2-nitrophenol + xylopyranose; 4-nitrophenyl xylopyranoside + H2O -> 4-nitrophenol + xylopyranose; 4-nitrophenyl-4-O-beta-D-xylopyranosyl-beta-D-xylopyranose + H2O -> ?; xylan + H2O -> xylobiose + xylotriose + ? (lenzing xylan; product: and small amounts of xylotetraose and xylopentaose)
KM: 0.4 mM for 4-nitrophenyl-4-O-beta-D-xylopyranosyl-beta-D-xylopyranose (pH 5, 50°C, xylanase II); 1.4 mM for 4-nitrophenyl xylopyranoside (pH 5, 50°C, xylanase III); 1.8 mM for 2-nitrophenyl xylopyranoside (pH 5, 50°C, xylanase II); 3.3 mM for 2-nitrophenyl xylopyranoside (pH 5, 50°C, xylanase III); 32.9 mM for 4-nitrophenyl xylopyranoside (pH 5, 50°C, xylanase II)
kcat: 61 s-1 for 4-nitrophenyl xylopyranoside (pH 5, 50°C, xylanase III); 345 s-1 for 2-nitrophenyl xylopyranoside (pH 5, 50°C, xylanase III); 523 s-1 for 2-nitrophenyl xylopyranoside (pH 5, 50°C, xylanase II); 898 s-1 for 4-nitrophenyl xylopyranoside (pH 5, 50°C, xylanase II)
kcat/KM: 27 mM-1 s-1 for 4-nitrophenyl xylopyranoside (pH 5, 50°C, xylanase II); 43 mM-1 s-1 for 4-nitrophenyl xylopyranoside (pH 5, 50°C, xylanase III); 104 mM-1 s-1 for 2-nitrophenyl xylopyranoside (pH 5, 50°C, xylanase III); 292 mM-1 s-1 for 2-nitrophenyl xylopyranoside (pH 5, 50°C, xylanase II); 7190 mM-1 s-1 for 4-nitrophenyl-4-O-beta-D-xylopyranosyl-beta-D-xylopyranose (pH 5, 50°C, xylanase II)
Specific activity: 0.2 µmol/min/mg (substrate: 4-nitrophenyl xylopyranoside, pH 5, 50°C, xylanase III); 0.4 µmol/min/mg (substrate: 4-nitrophenyl-4-O-beta-D-xylopyranosyl-beta-D-xylopyranose, pH 5, 50°C, xylanase III); 2.9 µmol/min/mg (substrate: 4-nitrophenyl xylopyranoside, pH 5, 50°C, xylanase II); 92.6 µmol/min/mg (substrate: 2-nitrophenyl xylopyranoside, pH 5, 50°C, xylanase III); 163.1 µmol/min/mg (substrate: 2-nitrophenyl xylopyranoside, pH 5, 50°C, xylanase II); 287.5 µmol/min/mg (substrate: 4-nitrophenyl-4-O-beta-D-xylopyranosyl-beta-D-xylopyranose, pH 5, 50°C, xylanase II)
Localisation: extracellular
Subunits: dimer (2 * 49800, xylanase II); monomer (1 * 54200, xylanase III)
Molecular weight: 49800 Da; 54200 Da (xylanase III, SDS-PAGE); 131000 Da (xylanase II, gel filtration)
pH optimum: 3.5 (xylanase III); 4.2 (xylanase II)
pI: 4.2 (xylanase III, isoelectric focusing); 5.3 (xylanase II, isoelectric focusing)
Names used: xylanase II; xylanase III

Watanabe, M.; Fukada, H.; Ishikawa, K. Construction of thermophilic xylanase and its structural analysis (2016), Biochemistry, 55, 4399-4409.
Organisms: Talaromyces pinophilus, Talaromyces pinophilus CF-2612
Protein: xylC (W8VR85) [Talaromyces pinophilus, Talaromyces pinophilus CF-2612]
Substrates and products: birchwood xylan + H2O -> xylo-oligosaccharides + ? [Talaromyces pinophilus, Talaromyces pinophilus CF-2612]
Specific activity: 3991 µmol/min/mg (wild-type, pH 5.0, 50°C) [Talaromyces pinophilus]; 4659 µmol/min/mg (mutant S35C/N44H/Y61M/T62C/N63L/D65P/N66G/T101P/S102N, pH 5.0, 50°C) [Talaromyces pinophilus]
Variants: D65P (98% of wild-type activity, decrease in melting temperature) [Talaromyces pinophilus]; D65P/N66G (102% of wild-type activity, increase in melting temperature) [Talaromyces pinophilus]; N44H (101%% of wild-type activity, decrease in melting temperature) [Talaromyces pinophilus]; N63L (85% of wild-type activity, decrease in melting temperature) [Talaromyces pinophilus]; N66G (100% of wild-type activity, decrease in melting temperature) [Talaromyces pinophilus]; S102N (100%% of wild-type activity, increase in melting temperature) [Talaromyces pinophilus]; S35C (101% % of wild-type activity, decrease in melting temperature) [Talaromyces pinophilus]; S35C/N44H/Y61M/T62C/N63L/D65P/N66G/T101P/S102N (114% of wild-type activity, 20 degrees increase in melting temperature) [Talaromyces pinophilus]; S35C/T62C (97%% of wild-type activity, increase in melting temperature) [Talaromyces pinophilus]; T101P (99%% of wild-type activity) [Talaromyces pinophilus]; T62C (86%% of wild-type activity, decrease in melting temperature) [Talaromyces pinophilus]; Y61M (94% of wild-type activity, decrease in melting temperature) [Talaromyces pinophilus]; Y61M/N63L (109% of wild-type activity, decrease in melting temperature) [Talaromyces pinophilus]
Thermal stability: 58.9 °C (wild-type, melting temperature) [Talaromyces pinophilus]; 64.6 °C (mutant D65P/N66G, melting temperature) [Talaromyces pinophilus]; 74.5 °C (mutant S35C/T62C, melting temperature) [Talaromyces pinophilus]; 80.5 °C (mutant S35C/N44H/Y61M/T62C/N63L/D65P/N66G/T101P/S102N, melting temperature) [Talaromyces pinophilus]
Crystal structure: mutant S35C/N44H/Y61M/T62C/N63L/D65P/N66G/T101P/S102N, to 2.0 A resolution. The formation of disulfide bond S35C/T62C induces new C-C contacts and a conformational change in the N-terminus. The induced conformational change is key for stabilizing the N-terminal region and for constructing thermostable mutants without compromising the activity [Talaromyces pinophilus]
Names used: XylC [Talaromyces pinophilus]

Wang, J.; Li, Y.; Liu, D. Improved production of Aspergillus usamii endo-beta-1,4-Xylanase in Pichia pastoris via combined strategies (2016), BioMed Res. Int., 2016, 3265895.
Organisms: Aspergillus usamii
Protein: Q2PU02
Cloning: expression in Pichia pastoris, after codon optimization
Application: synthesis (recombinant expression of endo-beta-1,4-xylanase in Pichia pastoris. Codon optimization leads to 59% increase in activity. Coexpression of the Vitreoscilla hemoglobin (VHb) gene leads to higher biomass, cell viability, and xylanase activity. The maximum xylanase activity reaches 58792 U/ml when the induction temperature is 22°C)
Names used: XynB

Kumar, V.; Satyanarayana, T. Generation of xylooligosaccharides from microwave irradiated agroresidues using recombinant thermo-alkali-stable endoxylanase of the polyextremophilic bacterium Bacillus halodurans expressed in Pichia pastoris (2015), Biores. Technol., 179, 382-389.
Organisms: Halalkalibacterium halodurans, Halalkalibacterium halodurans TSEV1
Protein: M4QNR9 [Halalkalibacterium halodurans, Halalkalibacterium halodurans TSEV1]
Substrates and products: bagasse + H2O -> xylo-oligosaccharides + ? [Halalkalibacterium halodurans, Halalkalibacterium halodurans TSEV1]; birchwood xylan + H2O -> xylo-oligosaccharides + ? [Halalkalibacterium halodurans, Halalkalibacterium halodurans TSEV1]; corncob + H2O -> xylo-oligosaccharides + ? [Halalkalibacterium halodurans, Halalkalibacterium halodurans TSEV1]; wheat bran + H2O -> xylo-oligosaccharides + ? [Halalkalibacterium halodurans, Halalkalibacterium halodurans TSEV1]; wheat straw + H2O -> xylo-oligosaccharides + ? [Halalkalibacterium halodurans, Halalkalibacterium halodurans TSEV1]
Activators (+): 2-mercaptoethanol [Halalkalibacterium halodurans]; dithiothreitol [Halalkalibacterium halodurans]
Inhibitors (-): Cd2+ (strong inhibition) [Halalkalibacterium halodurans]; Cu2+ (strong inhibition) [Halalkalibacterium halodurans]; Hg2+ (strong inhibition) [Halalkalibacterium halodurans]; Pb2+ (strong inhibition) [Halalkalibacterium halodurans]; Sn2+ (strong inhibition) [Halalkalibacterium halodurans]
Specific activity: 375 µmol/min/mg (substrate birchwood xylan, pH 9.0, 80°C) [Halalkalibacterium halodurans]
Localisation: extracellular [Halalkalibacterium halodurans]
Subunits: x * 45000, SDS-PAGE [Halalkalibacterium halodurans]
Molecular weight: 45000 Da (x * 45000, SDS-PAGE) [Halalkalibacterium halodurans]
pH optimum: 9 [Halalkalibacterium halodurans]
Temperature optimum: 80 °C [Halalkalibacterium halodurans]
Thermal stability: 80 °C (wild-type, half-life 35 min, recombinant glycosylated enzyme, half-life 45 min) [Halalkalibacterium halodurans]
Cloning: expression in Pichia pastoris, yields a high titer of extracellular xylanase (502 U/ml) on induction with methanol [Halalkalibacterium halodurans]
Application: degradation (agroresidues subjected to alkali and microwave irradiation for 6 min in order to expose the polysaccharide component to enzymatic hydrolysis lead to increased relase of sugars. The maximum sugar content is detected in the hydrolysate of microwave-irradiated wheat bran (6.20 mg/g substrate) followed by wheat straw (4.9 mg/g substrate)) [Halalkalibacterium halodurans]

Jia, L.; Goncalves, G.A.; Takasugi, Y.; Mori, Y.; Noda, S.; Tanaka, T.; Ichinose, H.; Kamiya, N. Effect of pretreatment methods on the synergism of cellulase and xylanase during the hydrolysis of bagasse (2015), Biores. Technol., 185, 158-164.
Organisms: Acetivibrio thermocellus, Acetivibrio thermocellus DSM 1237, Thermobifida fusca
Protein: xynZ (P10478) [Acetivibrio thermocellus, Acetivibrio thermocellus DSM 1237]; Q47QL8 [Thermobifida fusca]
Application: degradation (during degradation of bagasse, hemicellulose content, especially arabinan, and the cellulose crystallinity of bagasse affects the synergism of degrading enzymes cellulase and xylanase. Higher synergism (above 3.4) is observed for glucan conversion, at low levels of arabinan (0.9%), during the hydrolysis of peracetic acid pretreated bagasse. In contrast, 1-ethyl-3-methylimidazolium acetate pretreated bagasse shows lower cellulose crystallinity and achieves higher synergism (over 1.9) for xylan conversion. The combination of Thermobidfida endoglucanase Cel6A and xylanase Xyn11A results in higher synergism for glucan conversion than the combination of Cel6A with Clostridium thermocellum XynZ-C) [Acetivibrio thermocellus, Thermobifida fusca]
Names used: Xyn11A [Thermobifida fusca]; XynZ [Acetivibrio thermocellus]

Wongratpanya, K.; Imjongjairak, S.; Waeonukul, R.; Sornyotha, S.; Phitsuwan, P.; Pason, P.; Nimchua, T.; Tachaapaikoon, C.; Ratanakhanokchai, K. Multifunctional properties of glycoside hydrolase family 43 from Paenibacillus curdlanolyticus strain B-6 including exo-beta-xylosidase, endo-xylanase, and alpha-L-arabinofuranosidase activities (2015), BioResources, 10, 2492-2505.
Organisms: Paenibacillus curdlanolyticus, Paenibacillus curdlanolyticus B-60
Protein: A0A0A0R2Z1 [Paenibacillus curdlanolyticus, Paenibacillus curdlanolyticus B-60]
Substrates and products: birchwood xylan + H2O -> xylo-oligosaccharides + ? (product: initial product is D-xylose, after 10 min hydrolysis, xylo-oligosaccharides are obeserved) [Paenibacillus curdlanolyticus]; enzyme shows exo-beta-xylanase EC 3.2.1.37, endoxylanase EC 3.2.1.8 and alpha-L-arabinofuranosidase EC 3.2.1.55 activities [Paenibacillus curdlanolyticus, Paenibacillus curdlanolyticus B-60]; oat spelt xylan + H2O -> xylo-oligosaccharides + ? [Paenibacillus curdlanolyticus]; rye flour xylan + H2O -> xylo-oligosaccharides + ? (no exoxylanase activity on rye fluor xylan) [Paenibacillus curdlanolyticus]; wheat flour xylan + H2O -> xylo-oligosaccharides + ? [Paenibacillus curdlanolyticus]
Specific activity: 1.46 µmol/min/mg (substrate oat spelt xylan, pH 7.0, 50°C) [Paenibacillus curdlanolyticus]; 2.86 µmol/min/mg (substrate birchwood xylan, pH 7.0, 50°C) [Paenibacillus curdlanolyticus]
Subunits: x * 39000, SDS-PAGE [Paenibacillus curdlanolyticus]
Molecular weight: 39000 Da (x * 39000, SDS-PAGE) [Paenibacillus curdlanolyticus]
pH optimum: 6 [Paenibacillus curdlanolyticus]
Temperature optimum: 50 °C [Paenibacillus curdlanolyticus]
Names used: GH43B6 [Paenibacillus curdlanolyticus]

Shrestha, P.; Ibanez, A.B.; Bauer, S.; Glassman, S.I.; Szaro, T.M.; Bruns, T.D.; Taylor, J,W. Fungi isolated from Miscanthus and sugarcane: biomass conversion, fungal enzymes, and hydrolysis of plant cell wall polymers (2015), Biotechnol. Biofuels, 8, 38.
Organisms: Alternaria sp., Arthrinium sp., Aspergillus sp., Aureobasidium sp., Bipolaris sp., Cephalosporium sp., Chloridium sp., Cladosporium sp., Cordyceps sp., Dothideomycetes sp., Epicoccum sp., Exophiala sp., Fusarium sp., Microdochium sp., Minimidochium sp. TMS-2011, Neurospora crassa, Phanerodontia chrysosporium, Postia placenta, Trichoderma reesei, Nigrospora sp., Penicillium sp., Phoma sp., Sporothrix sp., Trichoderma sp.
Protein: aff. tenuissima, GenBank Accession: HQ630970 [Alternaria sp.]; aff. phaeospermum, GenBank Accession: HQ630967; aff. sacchari, GenBank Accession: HQ630961 [Arthrinium sp.]; aff. fumigatus, GenBank Accession: HQ631021 [Aspergillus sp.]; aff. pullans, GenBank Accession: HQ631013 [Aureobasidium sp.]; GenBank Accession: HQ631009 [Bipolaris sp.]; aff. gramineum, GenBank Accession: HQ630973 [Cephalosporium sp.]; GenBank Accession: HQ630978 [Chloridium sp.]; aff. cladosporioides, GenBank Accession: HQ630971 [Cladosporium sp.]; aff. bassiana, GenBank Accession: HQ630968 [Cordyceps sp.]; GenBank Accession: HQ631008 [Dothideomycetes sp.]; aff. nigrum, GenBank Accession: HQ630972 [Epicoccum sp.]; aff. salmonis, GenBank Accession: HQ630990; aff. spinifera, GenBank Accession: HQ631027 [Exophiala sp.]; aff. aethiopicum, GenBank Accession: HQ630964; aff. avenacea, Genbank Accession: HQ630977; aff. equiseti, GenBank Accession: HQ630976; aff. moniliformis, GenBank Accession: HQ630966; aff. proliferatum, GenBank Accession: HQ630965 [Fusarium sp.]; aff. bolleyi, GenBank Accession: HQ630981 [Microdochium sp.]; GenBank Accession: HQ630974 [Minimidochium sp. TMS-2011]; aff. oryzae, GenBank Accession: HQ630982 [Nigrospora sp.]; aff. minioluteum, GenBank Accession: HQ631007 [Penicillium sp.]; aff. glomerata, GenBank Accession: HQ630999; aff. herbarum, GenBank Accession: HQ630963 [Phoma sp.]; aff. lignivora, GenBank Accession: HQ630984 [Sporothrix sp.]; aff. atroviride, GenBank Accession: HQ630969; aff. koningii, GenBank Accession: HQ630959; aff. lixii, GenBank Accession: HQ630960; aff. spirale, GenBank Accession: HQ630962 [Trichoderma sp.]
Substrates and products: xylan + H2O -> ? [Neurospora crassa, Aspergillus sp., Penicillium sp., Exophiala sp., Trichoderma reesei, Cladosporium sp., Alternaria sp., Fusarium sp., Aureobasidium sp., Chloridium sp., Trichoderma sp., Phoma sp., Bipolaris sp., Epicoccum sp., Dothideomycetes sp., Microdochium sp., Nigrospora sp., Arthrinium sp., Cephalosporium sp., Sporothrix sp., Minimidochium sp. TMS-2011, Cordyceps sp.]; xylan + H2O -> xylose + ? [Phanerodontia chrysosporium, Fusarium sp., Postia placenta]
Specific activity: 3-8 µmol/min/mg (37°C, pH 5.0, activity in crude-cell-free fungal extracts collected from fungal cultures on Miscanthus cell walls after 1 week, Exophiala sp. aff. salmonis, GenBank Accession: HQ630990) [Nigrospora sp.]; 4 µmol/min/mg (37°C, pH 5.0, activity in crude-cell-free fungal extracts collected from fungal cultures on Miscanthus cell walls after 2 weeks) [Minimidochium sp. TMS-2011]; 9 µmol/min/mg (37°C, pH 5.0, activity in crude-cell-free fungal extracts collected from fungal cultures on Miscanthus cell walls after 1 week, Exophiala sp. aff. spinifera, GenBank Accession: HQ631027) [Exophiala sp.]; 13 µmol/min/mg (37°C, pH 5.0, activity in crude-cell-free fungal extracts collected from fungal cultures on Miscanthus cell walls after 4 weeks, Exophiala sp. aff. salmonis, GenBank Accession: HQ630990) [Nigrospora sp.]; 16 µmol/min/mg (37°C, pH 5.0, activity in crude-cell-free fungal extracts collected from fungal cultures on Miscanthus cell walls after 2 weeks) [Cordyceps sp.]; 17 µmol/min/mg (37°C, pH 5.0, activity in crude-cell-free fungal extracts collected from fungal cultures on Miscanthus cell walls after 1 week) [Minimidochium sp. TMS-2011]; 17 µmol/min/mg (37°C, pH 5.0, activity in crude-cell-free fungal extracts collected from fungal cultures on Miscanthus cell walls after 4 weeks) [Postia placenta]; 19 µmol/min/mg (37°C, pH 5.0, activity in crude-cell-free fungal extracts collected from fungal cultures on Miscanthus cell walls after 1 week) [Sporothrix sp.]; 20 µmol/min/mg (37°C, pH 5.0, activity in crude-cell-free fungal extracts collected from fungal cultures on Miscanthus cell walls after 1 week, Phoma sp. aff. herbarum, GenBank Accession: HQ630963) [Phoma sp.]; 20 µmol/min/mg (37°C, pH 5.0, activity in crude-cell-free fungal extracts collected from fungal cultures on Miscanthus cell walls after 4 weeks) [Microdochium sp.]; 22 µmol/min/mg (37°C, pH 5.0, activity in crude-cell-free fungal extracts collected from fungal cultures on Miscanthus cell walls after 4 weeks) [Sporothrix sp.]; 23 µmol/min/mg (37°C, pH 5.0, activity in crude-cell-free fungal extracts collected from fungal cultures on Miscanthus cell walls after 1 week) [Microdochium sp.]; 24 µmol/min/mg (37°C, pH 5.0, activity in crude-cell-free fungal extracts collected from fungal cultures on Miscanthus cell walls after 4 weeks) [Minimidochium sp. TMS-2011]; 27 µmol/min/mg (37°C, pH 5.0, activity in crude-cell-free fungal extracts collected from fungal cultures on Miscanthus cell walls after 1 week) [Bipolaris sp.]; 27 µmol/min/mg (37°C, pH 5.0, activity in crude-cell-free fungal extracts collected from fungal cultures on Miscanthus cell walls after 2 weeks) [Postia placenta]; 32 µmol/min/mg (37°C, pH 5.0, activity in crude-cell-free fungal extracts collected from fungal cultures on Miscanthus cell walls after 2 weeks) [Sporothrix sp.]; 33 µmol/min/mg (37°C, pH 5.0, activity in crude-cell-free fungal extracts collected from fungal cultures on Miscanthus cell walls after 1 week, Fusarium sp. aff. equiseti, GenBank Accession: HQ630976) [Fusarium sp.]; 40 µmol/min/mg (37°C, pH 5.0, activity in crude-cell-free fungal extracts collected from fungal cultures on Miscanthus cell walls after 4 weeks) [Phanerodontia chrysosporium]; 43 µmol/min/mg (37°C, pH 5.0, activity in crude-cell-free fungal extracts collected from fungal cultures on Miscanthus cell walls after 4 weeks, Exophiala sp. aff. spinifera, GenBank Accession: HQ631027) [Exophiala sp.]; 45 µmol/min/mg (37°C, pH 5.0, release of xylose from xylan, activity in crude-cell-free fungal extracts collected from fungal cultures on Miscanthus cell walls after 2 weeks) [Bipolaris sp.]; 52 µmol/min/mg (37°C, pH 5.0, activity in crude-cell-free fungal extracts collected from fungal cultures on Miscanthus cell walls after 2 weeks, Exophiala sp. aff. spinifera, GenBank Accession: HQ631027) [Exophiala sp.]; 55 µmol/min/mg (37°C, pH 5.0, activity in crude-cell-free fungal extracts collected from fungal cultures on Miscanthus cell walls after 1 week) [Cordyceps sp.]